Reaction: diphosphate + Iso C140 CoA + AMP = Fatty acid (Iso-C14:0) + ATP + CoA
Not balanced or not checked.
Compounds:
- diphosphate (MNXM11; chebi:33019), HO7P2, charge -3, SMILES [H]OP(=O)([O-])OP(=O)([O-])[O-]
- Iso C140 CoA (MNXM163825; biggM:fa1coa)
- AMP (MNXM728294; chebi:456215), C10H12N5O7P, charge -2, SMILES NC1=NC=NC2=C1N=CN2[C@@H]1O[C@H](COP(=O)([O-])[O-])[C@@H](O)[C@H]1O
- Fatty acid (Iso-C14:0) (MNXM163808; biggM:fa1)
- ATP (MNXM3; chebi:30616), C10H12N5O13P3, charge -4, SMILES NC1=NC=NC2=C1N=CN2[C@@H]1O[C@H](COP(=O)([O-])OP(=O)([O-])OP(=O)([O-])[O-])[C@@H](O)[C@H]1O
- CoA (MNXM727276; chebi:57287), C21H32N7O16P3S, charge -4, SMILES CC(C)(COP(=O)([O-])OP(=O)([O-])OC[C@H]1O[C@@H](N2C=NC3=C2N=CN=C3N)[C@H](O)[C@@H]1OP(=O)([O-])[O-])[C@@H](O)C(=O)NCCC(=O)NCCS

The same reaction in each source database:
- BiGG: AMP C10H12N5O7P + Diphosphate + Iso C140 CoA C35H58N7O17P3S1 = ATP C10H12N5O13P3 + Coenzyme A + Fatty acid (Iso-C14:0)

Names: Fatty acid CoA ligase Iso C140

Source identifiers: BiGG FACOAL140_ISO
MetaNetX MNXR99146
